EC 2.7.7.86: cyclic GMP-AMP synthase

Class: Transferases (EC 2.-.-.-) > Transferring phosphorus-containing groups (EC 2.7.-.-) > Nucleotidyltransferases (EC 2.7.7.-)
Reaction catalysed:
- GTP + ATP = 2',3'-cGAMP + 2 diphosphate
Rhea reactions: GTP + ATP = 2',3'-cGAMP + 2 diphosphate (RHEA:42064)
Comments:
- Cyclic Gp(2'-5')Ap(3'-5') is a signaling molecule in mammalian cells that triggers the production of type I interferons and other cytokines.
Cofactors recorded on its proteins: Mg(2+) (18), Mn(2+) (17), Zn(2+) (4)

Swiss-Prot proteins (18 in 18 organisms):
- Aethina tumida (Small hive beetle): cGLR (P0DXB8)
- Asbolus verrucosus (Blue death-feigning beetle): cGLR (A0A482WD11)
- Bos taurus (Bovine): CGAS (E1BGN7)
- Ctenocephalides felis (Cat flea): cGLR (P0DXB5)
- Drosophila melanogaster (Fruit fly): cGlr2 (A8DYP7)
- Exaiptasia diaphana (Tropical sea anemone) (Aiptasia pulchella): cGLR (A0A913XCT1)
- Frankliniella occidentalis (Western flower thrips) (Euthrips occidentalis): cGLR (A0A6J1SUS3)
- Homo sapiens (Human): CGAS (Q8N884)
- Hydra vulgaris (Hydra) (Hydra attenuata): cGLR (A0A8B6XWW9)
- Microplitis demolitor (Parasitoid wasp): cGLR (P0DXB6)
- Mus musculus (Mouse): Cgas (Q8C6L5)
- Nematostella vectensis (Starlet sea anemone): v1g211400 (A7SFB5)
- Nicrophorus vespilloides (Boreal carrion beetle): cGLR (P0DXB7)
- Pocillopora damicornis (Cauliflower coral) (Millepora damicornis): cGLR (A0A3M6TIF0)
- Stylophora pistillata (Smooth cauliflower coral): cGLR2 (A0A2B4RNI3)
- Sus scrofa (Pig): CGAS (I3LM39)
- Tribolium castaneum (Red flour beetle): TcasGA2_TC003965 (D6WI29)
- Trichogramma pretiosum (Parasitoid wasp): cGLR (P0DXB4)
